Relations of Homo sapiens FGF2 in Comparative Toxicogenomics Database, through Pathway Commons (part 2 of 2)
Pathway Commons computed the links between genes from records about chemicals. Many just mean that two genes share a chemical or a treatment in the cited papers.

FGF2 controls expression of PLCG1 [PMID 37664457]; PLIN3 [PMID 37664457]; PLK1 [PMID 37664457]; PLN [PMID 34480604]; PLPBP [PMID 37664457]; PMPCB [PMID 37664457]; PNP [PMID 37664457]; PNPT1 [PMID 37664457]; PODXL [PMID 37664457]; POFUT1 [PMID 37664457]; POLD1 [PMID 37664457]; POLD2 [PMID 37664457]; POLDIP2 [PMID 37664457]; POLDIP3 [PMID 37664457]; POLR1C [PMID 37664457]; POLR2B [PMID 37664457]; POLR2H [PMID 37664457]; POR [PMID 37664457]; POU5F1 [PMID 34480604, 37664457]; PPA2 [PMID 37664457]; PPIB [PMID 37664457]; PPIL1 [PMID 37664457]; PPM1B [PMID 37664457]; PPM1G [PMID 37664457]; PPME1 [PMID 37664457].
FGF2 controls expression of PPP1CB [PMID 37664457]; PPP1CC [PMID 37664457]; PPP1R7 [PMID 37664457]; PPT1 [PMID 37664457]; PRAF2 [PMID 37664457]; PRCP [PMID 37664457]; PRDX1 [PMID 37664457]; PRDX2 [PMID 37664457]; PRIM2 [PMID 37664457]; PRKAR2A [PMID 37664457]; PRKAR2B [PMID 37664457]; PRKCSH [PMID 37664457]; PRKDC [PMID 37664457]; PRKRA [PMID 37664457]; PRPF19 [PMID 37664457]; PRPF31 [PMID 37664457]; PRPS1 [PMID 37664457]; PRPSAP1 [PMID 37664457]; PRPSAP2 [PMID 37664457]; PRRC2C [PMID 37664457]; PRSS23 [PMID 37664457]; PRTG [PMID 37664457]; PRXL2A [PMID 37664457]; PSAP [PMID 37664457]; PSIP1 [PMID 37664457].
FGF2 controls expression of PSMD10 [PMID 37664457]; PSMD5 [PMID 37664457]; PSME3 [PMID 37664457]; PSPC1 [PMID 37664457]; PSPH [PMID 37664457]; PTBP1 [PMID 37664457]; PTBP2 [PMID 37664457]; PTCD3 [PMID 37664457]; PTMA [PMID 37664457]; PTP4A2 [PMID 37664457]; PTPRF [PMID 37664457]; PTPRZ1 [PMID 37664457]; PUS7 [PMID 37664457]; PWP2 [PMID 37664457]; PXDN [PMID 37664457]; PXN [PMID 37664457]; PYCR1 [PMID 37664457]; PYCR2 [PMID 37664457]; PYGB [PMID 37664457]; QDPR [PMID 37664457]; QKI [PMID 37664457]; QPRT [PMID 37664457]; RAB14 [PMID 37664457]; RAB2A [PMID 37664457]; RAB2B [PMID 37664457].
FGF2 controls expression of RAB34 [PMID 37664457]; RAB5B [PMID 37664457]; RAB8A [PMID 37664457]; RABL6 [PMID 37664457]; RACK1 [PMID 37664457]; RAD23B [PMID 37664457]; RAE1 [PMID 37664457]; RALY [PMID 37664457]; RANGAP1 [PMID 37664457]; RARA [PMID 34480604]; RBBP4 [PMID 37664457]; RBBP5 [PMID 37664457]; RBBP7 [PMID 37664457]; RBM20 [PMID 34480604]; RBM22 [PMID 37664457]; RBM3 [PMID 37664457]; RBPMS [PMID 37664457]; RBPMS2 [PMID 37664457]; RCC2 [PMID 37664457]; RCN1 [PMID 37664457]; RCN2 [PMID 37664457]; RDH11 [PMID 37664457]; RDX [PMID 37664457]; REXO2 [PMID 37664457]; RFC4 [PMID 37664457].
FGF2 controls expression of RFC5 [PMID 37664457]; RGMA [PMID 37664457]; RHEB [PMID 37664457]; RIF1 [PMID 37664457]; RNF114 [PMID 37664457]; RNF2 [PMID 37664457]; RNH1 [PMID 37664457]; RO60 [PMID 37664457]; RPA1 [PMID 37664457]; RPA2 [PMID 37664457]; RPA3 [PMID 37664457]; RPL10A [PMID 37664457]; RPL11 [PMID 37664457]; RPL12 [PMID 37664457]; RPL13 [PMID 37664457]; RPL14 [PMID 37664457]; RPL15 [PMID 37664457]; RPL17 [PMID 37664457]; RPL18 [PMID 37664457]; RPL18A [PMID 37664457]; RPL19 [PMID 37664457]; RPL21 [PMID 37664457]; RPL22 [PMID 37664457]; RPL23 [PMID 37664457]; RPL23A [PMID 37664457].
FGF2 controls expression of RPL24 [PMID 37664457]; RPL26 [PMID 37664457]; RPL27 [PMID 37664457]; RPL27A [PMID 37664457]; RPL28 [PMID 37664457]; RPL29 [PMID 37664457]; RPL30 [PMID 37664457]; RPL31 [PMID 37664457]; RPL32 [PMID 37664457]; RPL34 [PMID 37664457]; RPL35 [PMID 37664457]; RPL35A [PMID 37664457]; RPL36 [PMID 37664457]; RPL38 [PMID 37664457]; RPL4 [PMID 37664457]; RPL5 [PMID 37664457]; RPL6 [PMID 37664457]; RPL7 [PMID 37664457]; RPL7A [PMID 37664457]; RPL8 [PMID 37664457]; RPL9 [PMID 37664457]; RPLP1 [PMID 37664457]; RPLP2 [PMID 37664457]; RPRD1B [PMID 37664457]; RPS11 [PMID 37664457].
FGF2 controls expression of RPS12 [PMID 37664457]; RPS13 [PMID 37664457]; RPS14 [PMID 37664457]; RPS15 [PMID 37664457]; RPS15A [PMID 37664457]; RPS16 [PMID 37664457]; RPS17 [PMID 37664457]; RPS18 [PMID 37664457]; RPS19 [PMID 37664457]; RPS2 [PMID 37664457]; RPS20 [PMID 37664457]; RPS21 [PMID 37664457]; RPS23 [PMID 37664457]; RPS24 [PMID 37664457]; RPS25 [PMID 37664457]; RPS27 [PMID 37664457]; RPS27L [PMID 37664457]; RPS28 [PMID 37664457]; RPS29 [PMID 37664457]; RPS3 [PMID 37664457]; RPS3A [PMID 37664457]; RPS4X [PMID 37664457]; RPS5 [PMID 37664457]; RPS6 [PMID 37664457]; RPS7 [PMID 37664457].
FGF2 controls expression of RPS8 [PMID 37664457]; RPS9 [PMID 37664457]; RPSA [PMID 37664457]; RRAD [PMID 34480604]; RRAS2 [PMID 37664457]; RRM1 [PMID 37664457]; RRM2 [PMID 37664457]; RRP15 [PMID 37664457]; RRP1B [PMID 37664457]; RRP9 [PMID 37664457]; RRS1 [PMID 37664457]; RSF1 [PMID 37664457]; RSL1D1 [PMID 37664457]; RSRC2 [PMID 37664457]; RTCB [PMID 37664457]; RTF1 [PMID 37664457]; RTN3 [PMID 37664457]; RTTN [PMID 37664457]; RUFY3 [PMID 37664457]; S100A10 [PMID 37664457]; S100A11 [PMID 37664457]; SACM1L [PMID 37664457]; SAE1 [PMID 37664457]; SAFB2 [PMID 37664457]; SALL2 [PMID 37664457].
FGF2 controls expression of SALL4 [PMID 37664457]; SARM1 [PMID 37664457]; SARS2 [PMID 37664457]; SART3 [PMID 37664457]; SCAMP3 [PMID 37664457]; SCARB1 [PMID 34480604]; SCARB2 [PMID 37664457]; SCCPDH [PMID 37664457]; SCN2A [PMID 34480604]; SCP2 [PMID 37664457]; SCRIB [PMID 37664457]; SCRN1 [PMID 37664457]; SDCBP [PMID 37664457]; SDSL [PMID 37664457]; SEC22B [PMID 37664457]; SEC23A [PMID 37664457]; SEC23B [PMID 37664457]; SEC24C [PMID 37664457]; SEC31A [PMID 37664457]; SEC61B [PMID 37664457]; SELENBP1 [PMID 37664457]; SELENOH [PMID 37664457]; SEMA3C [PMID 34480604]; SEPHS1 [PMID 37664457]; SEPTIN10 [PMID 37664457].
FGF2 controls expression of SEPTIN11 [PMID 37664457]; SEPTIN2 [PMID 37664457]; SEPTIN3 [PMID 37664457]; SEPTIN7 [PMID 37664457]; SEPTIN8 [PMID 37664457]; SERBP1 [PMID 37664457]; SERPINA1 [PMID 34480604]; SERPINB9 [PMID 37664457]; SERPINH1 [PMID 37664457]; SFPQ [PMID 37664457]; SFRP1 [PMID 37664457]; SFRP2 [PMID 34480604, 37664457]; SFXN1 [PMID 37664457]; SGTA [PMID 37664457]; SH3BGRL [PMID 37664457]; SH3BGRL3 [PMID 37664457]; SH3BP5 [PMID 34480604]; SHMT2 [PMID 37664457]; SIN3A [PMID 37664457]; SIRT1 [PMID 37664457]; SKIC8 [PMID 37664457]; SLC16A1 [PMID 37664457]; SLC17A7 [PMID 32733202]; SLC1A5 [PMID 37664457]; SLC25A24 [PMID 37664457].
FGF2 controls expression of SLC25A4 [PMID 37664457]; SLC25A6 [PMID 37664457]; SLC2A1 [PMID 37664457]; SLC38A2 [PMID 37664457]; SLC3A2 [PMID 37664457]; SLC44A2 [PMID 37664457]; SLC5A6 [PMID 37664457]; SLC7A3 [PMID 37664457]; SLCO2B1 [PMID 34480604]; SLIRP [PMID 37664457]; SLTM [PMID 37664457]; SMARCE1 [PMID 37664457]; SMCHD1 [PMID 37664457]; SMOC1 [PMID 37664457]; SNAP23 [PMID 37664457]; SNAP29 [PMID 37664457]; SND1 [PMID 37664457]; SNRPD1 [PMID 37664457]; SNU13 [PMID 37664457]; SNX1 [PMID 37664457]; SNX12 [PMID 37664457]; SNX2 [PMID 37664457]; SNX3 [PMID 37664457]; SOD1 [PMID 37664457]; SOD2 [PMID 37664457].
FGF2 controls expression of SOX1 [PMID 34480604, 37664457]; SOX2 [PMID 34480604, 37664457]; SP3 [PMID 37664457]; SPARC [PMID 37664457]; SPART [PMID 37664457]; SPATS2L [PMID 37664457]; SPC25 [PMID 37664457]; SPINT1 [PMID 37664457]; SPTAN1 [PMID 37664457]; SPTBN1 [PMID 37664457]; SPTSSB [PMID 34480604]; SQSTM1 [PMID 34480604]; SRI [PMID 37664457]; SRP9 [PMID 37664457]; SRR [PMID 37664457]; SRSF3 [PMID 37664457]; SRSF5 [PMID 37664457]; SRSF6 [PMID 37664457]; SRSF7 [PMID 37664457]; SRSF9 [PMID 37664457]; SRXN1 [PMID 34480604]; SSR1 [PMID 37664457]; SSR4 [PMID 37664457]; STAM [PMID 37664457]; STAT3 [PMID 37664457].
FGF2 controls expression of STAU1 [PMID 37664457]; STK26 [PMID 37664457]; STMN1 [PMID 37664457]; STMN2 [PMID 34480604]; STOML2 [PMID 37664457]; SUCLG1 [PMID 37664457]; SUGP2 [PMID 37664457]; SYNE2 [PMID 37664457]; TACC3 [PMID 37664457]; TACR1; TAGLN [PMID 37664457]; TAGLN2 [PMID 37664457]; TAGLN3 [PMID 37664457]; TALDO1 [PMID 37664457]; TARDBP [PMID 37664457]; TARS1 [PMID 37664457]; TBCA [PMID 37664457]; TBCB [PMID 37664457]; TBCD [PMID 37664457]; TBRG4 [PMID 37664457]; TBX2 [PMID 34480604]; TCAF1 [PMID 37664457]; TCOF1 [PMID 37664457]; TERF2IP [PMID 37664457]; TEX10 [PMID 37664457].
FGF2 controls expression of TF [PMID 34480604, 37664457]; TFAM [PMID 37664457]; TFAP2A [PMID 34480604]; TFAP2B [PMID 34480604]; TFG [PMID 37664457]; THOC1 [PMID 37664457]; THUMPD1 [PMID 37664457]; THUMPD3 [PMID 37664457]; THY1; TIA1 [PMID 37664457]; TIAL1 [PMID 37664457]; TIMM13 [PMID 37664457]; TIMM44 [PMID 37664457]; TIMM50 [PMID 37664457]; TIMM8A [PMID 37664457]; TIMM8B [PMID 37664457]; TIPRL [PMID 37664457]; TJP1 [PMID 37664457]; TJP2 [PMID 37664457]; TKFC [PMID 37664457]; TKT [PMID 37664457]; TLE1 [PMID 37664457]; TLN1 [PMID 37664457]; TM4SF4 [PMID 34480604]; TM9SF2 [PMID 37664457].
FGF2 controls expression of TMA7 [PMID 37664457]; TMED4 [PMID 37664457]; TMEFF1 [PMID 37664457]; TMEM33 [PMID 37664457]; TMPO [PMID 37664457]; TMT1A [PMID 37664457]; TNFSF11 [PMID 15334457]; TNKS1BP1 [PMID 37664457]; TOM1 [PMID 37664457]; TOMM22 [PMID 37664457]; TOMM40 [PMID 37664457]; TOMM6 [PMID 37664457]; TOMM70 [PMID 37664457]; TOP2A [PMID 37664457]; TOR1AIP1 [PMID 37664457]; TP53; TP53BP1 [PMID 37664457]; TP53I3 [PMID 37664457]; TPBG [PMID 37664457]; TPD52L2 [PMID 37664457]; TPI1 [PMID 37664457]; TPM1 [PMID 37664457]; TPM3 [PMID 37664457]; TPP1 [PMID 37664457]; TPP2 [PMID 37664457].
FGF2 controls expression of TRA2B [PMID 37664457]; TRAF1; TRAF2; TRANK1 [PMID 37664457]; TRAP1 [PMID 37664457]; TRIM71 [PMID 37664457]; TRMT10C [PMID 37664457]; TSG101 [PMID 37664457]; TSNAX [PMID 37664457]; TSR1 [PMID 37664457]; TTC1 [PMID 37664457]; TTLL12 [PMID 37664457]; TTR [PMID 34480604]; TTYH1 [PMID 37664457]; TTYH3 [PMID 37664457]; TUBA1C [PMID 37664457]; TUBA4A [PMID 37664457]; TUBB2B [PMID 37664457]; TUBB3 [PMID 37664457]; TUBB4A [PMID 37664457]; TUBB4B [PMID 37664457]; TUBB6 [PMID 37664457]; TUBB8 [PMID 37664457]; TXLNA [PMID 37664457]; TXNDC12 [PMID 37664457].
FGF2 controls expression of TXNDC5 [PMID 37664457]; TXNRD1 [PMID 34480604]; TYMS [PMID 37664457]; UBA1 [PMID 37664457]; UBA2 [PMID 37664457]; UBA6 [PMID 37664457]; UBAP2 [PMID 37664457]; UBAP2L [PMID 37664457]; UBE2C [PMID 37664457]; UBE2I [PMID 37664457]; UBE2K [PMID 37664457]; UBE2S [PMID 37664457]; UBE2Z [PMID 37664457]; UBLCP1 [PMID 37664457]; UBQLN2 [PMID 37664457]; UBQLN4 [PMID 37664457]; UBR4 [PMID 37664457]; UBXN1 [PMID 37664457]; UBXN7 [PMID 37664457]; UFM1 [PMID 37664457]; UGDH [PMID 37664457]; UGP2 [PMID 37664457]; UGT2A3 [PMID 34480604]; UHRF1 [PMID 37664457]; UNC119B [PMID 37664457].
FGF2 controls expression of UNC45A [PMID 37664457]; USP47 [PMID 37664457]; USP5 [PMID 37664457]; UTP15 [PMID 37664457]; UTP4 [PMID 37664457]; VAC14 [PMID 37664457]; VAMP2 [PMID 37664457]; VANGL2 [PMID 37664457]; VAPA [PMID 37664457]; VAPB [PMID 37664457]; VARS1 [PMID 37664457]; VASP [PMID 37664457]; VAT1L [PMID 37664457]; VBP1 [PMID 37664457]; VCAM1 [PMID 34480604]; VCAN [PMID 37664457]; VCL [PMID 37664457]; VDAC3 [PMID 37664457]; VEGFA; VGLL1 [PMID 34480604]; VIM [PMID 37664457]; VPS26A [PMID 37664457]; VPS29 [PMID 37664457]; VPS35 [PMID 37664457]; VPS4A [PMID 37664457].
FGF2 controls expression of VTN [PMID 34480604]; WARS1 [PMID 37664457]; WDHD1 [PMID 37664457]; WDR12 [PMID 37664457]; WDR18 [PMID 37664457]; WDR36 [PMID 37664457]; WDR43 [PMID 37664457]; WDR5 [PMID 37664457]; WDR70 [PMID 37664457]; WDR82 [PMID 37664457]; WIZ [PMID 37664457]; XPNPEP1 [PMID 37664457]; XRCC1 [PMID 37664457]; YARS1 [PMID 37664457]; YBX1 [PMID 37664457]; YBX3 [PMID 37664457]; YLPM1 [PMID 37664457]; YTHDF3 [PMID 37664457]; YWHAE [PMID 37664457]; YWHAH [PMID 37664457]; YWHAQ [PMID 37664457]; YWHAZ [PMID 37664457]; ZC3H15 [PMID 37664457]; ZC3HAV1 [PMID 37664457]; ZFAND2A [PMID 34480604].
FGF2 controls expression of ZMYM2 [PMID 37664457]; ZMYM4 [PMID 37664457]; ZMYND8 [PMID 37664457]; ZNF428 [PMID 37664457]; ZRANB2 [PMID 37664457]; ZSCAN18 [PMID 37664457]; ZYX [PMID 37664457].
FGF2 has its expression controlled by EGR1 [PMID 22198237]; ESR2 [PMID 20404318]; IFNA2 [PMID 12738744]; IL1A; NFAT5 [PMID 26800359]; NOG [PMID 27188386]; TGFB1; TNF; VEGFA.
FGF2 has its state changed by ABCC2 [PMID 29681089, 31026735]; ACHE [PMID 20564181, 30080993]; AGTR1 [PMID 26599707, 31026735]; AKR1C3 [PMID 8849686, 21910479]; AKR7A2 [PMID 8849686, 21910479]; ALB [PMID 8849686, 11961005]; ALOX5 [PMID 8849686, 10698703]; AOC3 [PMID 8849686, 16081681]; APP [PMID 8849686, 12192006, 24276282, 31026735, 33971107]; ARSB [PMID 12221095, 29794138]; ATP7A [PMID 8849686, 29058724]; BCHE [PMID 20564181, 30080993]; BICD1 [PMID 31026735, 31846791]; CAT [PMID 7491977, 8849686, 9825118, 11297530, 11641398, 18930813 and 9 more]; CDH13 [PMID 30476760, 31026735]; CES2 [PMID 8930175, 20564181]; CSF2 [PMID 8849686, 37871686]; CYP1A1 [PMID 8849686, 25061110, 29627601, 29681089, 31026735]; CYP1A2 [PMID 8849686, 25061110, 29681089, 31026735]; CYP2A6 [PMID 16365874, 17630920, 22198237]; CYP2B6 [PMID 29681089, 31026735]; CYP2C19 [PMID 29681089, 31026735]; CYP2C9 [PMID 8849686, 25061110]; CYP2D6 [PMID 8849686, 15625333, 16595712, 20564181, 21241245, 25061110 and 2 more]; CYP2E1 [PMID 8849686, 25061110].
FGF2 has its state changed by CYP3A4 [PMID 8849686, 25061110]; CYP4A11 [PMID 8849686, 25061110]; DCXR [PMID 8849686, 28595002]; EGR1 [PMID 22198237]; FLOT1 [PMID 22300531, 22669515, 25351596]; FLOT2 [PMID 22300531, 22669515, 25351596]; GEMIN4 [PMID 31026735]; GPX1 [PMID 8824885, 8849686]; GRB14 [PMID 27281273, 31026735]; GSTP1 [PMID 22228263, 24117884, 30477822, 31026735]; HPSE [PMID 15958608, 17121850]; HTN3 [PMID 8849686, 18975018]; IAPP [PMID 8849686, 23793354]; IFNG [PMID 8849686, 24518246]; IGF1 [PMID 8849686, 22843358]; IL13 [PMID 8849686, 24518246]; IL1B [PMID 8849686, 10802230, 23017228]; IL1F10 [PMID 31026735, 31846791]; IL1RN [PMID 28056339, 31026735, 31846791]; IL6 [PMID 25133672, 26911440, 31026735]; INS [PMID 8849686, 22031853]; KCNQ1 [PMID 27281273, 31026735]; MIR149 [PMID 31026735, 34331613]; NAT2 [PMID 29681089, 31026735]; NFAT5 [PMID 26800359].
FGF2 has its state changed by NLRP3 [PMID 28056339]; NQO1 [PMID 8849686, 9343371, 15044633]; OPRM1 [PMID 20564181]; POR [PMID 8849686, 20561902, 21215309, 25061110, 27558805, 29058724]; PRDX1 [PMID 8849686]; PRKAA2 [PMID 29753072, 31026735]; PRKCD [PMID 8849686, 25523949]; PRNP [PMID 8849686, 17112476]; PSEN1 [PMID 31026735, 33971107]; PTPRD [PMID 27281273, 31026735]; SIRT6 [PMID 8849686, 36356655]; SLC45A4 [PMID 8849686, 29058724]; SLC9A1 [PMID 21191669, 26800359]; SLC9A3 [PMID 21191669, 26800359]; SLC9B2 [PMID 18000046, 26800359]; SLCO1B1 [PMID 29681089, 31026735]; SLCO1B3 [PMID 29681089, 31026735]; SNCA [PMID 8849686]; SOD1 [PMID 8824885, 8849686]; SOD2 [PMID 8849686, 10464329, 11297530, 12538496, 16162655, 16910777 and 7 more]; TAB2 [PMID 31026735]; TNF [PMID 7534305, 8849686, 9374527, 10802230, 12723939, 19608869 and 1 more]; TRPV1 [PMID 26599707, 31026735]; UBE2E2 [PMID 27281273, 31026735]; VEGFA [PMID 1374684, 1381348, 1656221, 2466336, 2833705, 7543144 and 126 more].
FGF2 has its state changed by VPS26A [PMID 27281273, 31026735]; XPC [PMID 26655675, 31026735].
FGF2 is affected by (-)-epigallocatechin 3-gallate [PMID 16084531, 22079256]; 1-naphthyl isothiocyanate [PMID 27344345]; 14,15-Epoxy-5,8,11-eicosatrienoic acid [PMID 16286479]; 17beta-estradiol [PMID 15367264, 18692832, 20404318, 21098263]; 17beta-hydroxy-5alpha-androstan-3-one [PMID 20421132]; 2,3,7,8-tetrachlorodibenzodioxine [PMID 12167310, 12377990, 23625689, 30096437, 36370075]; 2-(2-amino-3-methoxyphenyl)chromen-4-one [PMID 15631803, 16269011]; 2-hydroxyethyl methacrylate [PMID 19176594]; 3,3',4,4',5-pentachlorobiphenyl [PMID 35618242]; 3,4-dihydroxybenzaldehyde [PMID 25582705]; 3-Nitrobenzanthrone [PMID 34036453]; 4,4'-sulfonyldiphenol [PMID 31601247]; 4-phenylbutyric acid [PMID 14583596]; 5-fluorouracil [PMID 16510598]; Arsenic [PMID 25304211]; Arsenic Trioxide [PMID 15723287, 22521957]; CH-223191 [PMID 23625689]; Copper [PMID 30911355]; DDT [PMID 31521043]; Docetaxel [PMID 12576464]; Glucose [PMID 31655124]; H2O [PMID 26800359]; Hexadimethrine bromide [PMID 21887340]; Isradipine [PMID 15257873]; LY294002 [PMID 15631803, 16303940, 26800359].
FGF2 is affected by Lasiocarpine [PMID 30465738]; Mercury [PMID 16823088]; N(alpha)-methyl-L-tryptophan [PMID 31054353]; N-acetyl-L-cysteine [PMID 16084531, 19176594]; N-methyl-4-phenylpyridinium [PMID 25234470]; Nicotine [PMID 16365874, 17630920, 22198237]; O-(chloroacetylcarbamoyl)fumagillol [PMID 12576464]; Oxadiazon [PMID 30391265]; Resveratrol [PMID 17935668, 20028382, 25338179]; S-nitroso-N-acetyl-D-penicillamine [PMID 16351512]; SB 203580 [PMID 15249425, 15631803, 26800359]; SU5402 [PMID 15631803, 16154193, 16188231]; Silver [PMID 26551752]; Sodium oleate [PMID 31454063]; Sucralfate [PMID 17717918]; U0126 [PMID 16289960]; Water [PMID 26800359]; Zinc deficiency [PMID 18593933]; acrolein [PMID 32699268]; acrylamide [PMID 14733594]; actinomycin D [PMID 26800359]; aflatoxin B1 [PMID 27153756]; albuterol [PMID 18076728]; all-trans-retinoic acid [PMID 20488242, 21934132]; alliin [PMID 16351512].
FGF2 is affected by alpha-naphthoflavone [PMID 20876236]; alpha-pinene [PMID 32699268]; anthra[1,9-cd]pyrazol-6(2H)-one [PMID 12832416, 19176594, 26800359]; antimycin A [PMID 33512557]; apigenin [PMID 26800359]; aristolochic acid A [PMID 33212167]; beclomethasone [PMID 18076728]; benzo[a]pyrene [PMID 19181443, 20876236, 27901495, 30157460]; bisphenol A [PMID 31601247, 37567409]; cadmium atom [PMID 20570719, 35301059]; cannabidiol [PMID 27918106, 36519830]; cannabinoid [PMID 31250491]; chelator [PMID 30911355]; chlorpromazine [PMID 27344345]; chondroitin sulfate; cisplatin [PMID 21858171, 27392435, 30871063]; cocaine [PMID 12629581]; colforsin daropate hydrochloride [PMID 10320526]; crocidolite asbestos [PMID 17331233, 18687144, 28056339]; curcumin [PMID 23555722]; cyclosporin A [PMID 27344345, 27989131]; deguelin [PMID 33512557]; dermatan sulfate; diallyl trisulfide [PMID 34995734]; diazepam [PMID 19114084].
FGF2 is affected by divanadium pentaoxide [PMID 17459161]; dorsomorphin [PMID 27188386]; doxorubicin [PMID 29803840]; entinostat [PMID 26272509, 27188386]; famotidine [PMID 17717918]; fenpyroximate [PMID 33512557]; flutamide [PMID 20421132]; formoterol fumarate [PMID 18076728]; fulvestrant [PMID 20179196, 31601247]; gemcitabine [PMID 12738744, 20531411]; gossypol [PMID 19825521]; heparan sulfate; heparin; hexadecanoic acid [PMID 31454063]; hydrogen chloride [PMID 15046208]; hydrogen peroxide [PMID 8849686, 18480265]; iloprost [PMID 16373414]; imiquimod [PMID 16302556, 16368197]; irinotecan [PMID 15956246]; lansoprazole [PMID 9881512]; lead(0) [PMID 28395533]; lipopolysaccharide [PMID 24431307, 32800949]; luteolin [PMID 26800359]; melittin [PMID 18076793]; methylarsonous acid [PMID 22108045, 24625837].
FGF2 is affected by methylmercury chloride [PMID 23179753, 28001369]; methylmercury compound [PMID 19652467]; mitomycin C [PMID 16585851]; morphine [PMID 20564181]; naloxone [PMID 20564181]; nickel sulfate [PMID 22714537]; nifedipine [PMID 15141722, 16188231]; oxilofrine [PMID 20643105]; oxybenzone [PMID 36581016]; ozone [PMID 32699268]; paraquat [PMID 30698896]; parthenolide [PMID 16921510]; phorbol 13-acetate 12-myristate [PMID 11874475]; piroxicam [PMID 21858171]; potassium chromate [PMID 22079256]; potassium dichromate [PMID 23718831]; progesterone [PMID 18692832]; quercetin [PMID 26800359]; rotenone [PMID 29955902, 37394047]; silicon dioxide [PMID 22300531, 25351596]; simvastatin [PMID 20381859]; sodium arsenite [PMID 12703962, 19615344, 28370166, 34032870]; sodium chloride [PMID 26800359]; sucrose [PMID 26800359]; suramin [PMID 8394679].
FGF2 is affected by tamoxifen [PMID 20179196]; temozolomide [PMID 31758290]; tetrathiomolybdate(2-); thalidomide [PMID 12644816, 14558594, 15863203, 15939924, 17557286]; tocopherol [PMID 15878867]; trichostatin A [PMID 24935251]; trifluoroacetic acid; tyrphostin AG 1478 [PMID 16373414]; valdecoxib [PMID 24431307]; valproic acid [PMID 23179753, 24935251, 25979313, 28001369]; volatile organic compound [PMID 32699268]; zoledronic acid [PMID 19825521, 24714768].
FGF2 is in a complex with ANOS1; EGR1; FGFR1 [PMID 15689573].